Automatic matches of the figure's words to Homo sapiens gene names (unchecked): ATM, BRCA1, XRCC2, PRKDC, RAD50, DCLRE1C, XRCC4, DNTT, RAD51, RAD52, XRCC3, XRCC5, MRE11, LIG4, XRCC6, ATRX, ENG

Caption: Simplified overview of homologous recombination and non-homologous end-joining. Homologous recombination (HR) pathway starts with break recognition and signaling by a complex containing NBS1, MRE11 and RAD50 (MRE11/RAD50/NBS1 - MRN complex). RAD51 and RAD52 catalyze and facilitate a strand exchange reaction. Assembly of RAD51 is facilitated by different RAD51 paralogs such XRCC2 and XRCC3. MRN complex also promotes activation of ATM, which in turn activates several DNA repair factors as BRCA1/2. HR finishes with DNA synthesis and final ligation. Non-homologous end-joining (NHEJ) pathway starts with the recruitment of Ku heterodimer (Ku70 and Ku80) to DNA ends. Once attached to double-strand breaks, Ku recruits and stimulates the DNA-PKcs, forming the DNA-PK holoenzyme. DNA-PK activates XRCC4-LIG4 complex, which links the broken complementary DNA ends together. If DNA ends are not ready to end joining, it is necessary a previous DNA end processing, which may involve numerous enzymes as Artemis, Werner, DNA Polimerases μ e λ, Polynucleotide kinase (PNK) and Terminal deoxynucleotidyl transferase (TdT), to conclude the NHEJ pathway. The role of MRN complex in NHEJ pathway it is still not clear.
Paper: Ovarian cancer and DNA repair: DNA ligase IV as a potential key. Joana Assis, et al. World J Clin Oncol. 2013 Feb 10;4(1):14-24. PMC3609013, F2
Pathway figure: Simplified overview of homologous recombination and non-homologous end-joining
